bisphenol A (part 6 of 39)
Homo sapiens, Comparative Toxicogenomics Database, MeSH C006780

- [INS protein co-treated with Dexamethasone co-treated with 1-Methyl-3-isobutylxanthine co-treated with Indomethacin co-treated with bisphenol A] results in decreased expression of ADGRL2 mRNA (PMID 28628672)
- [bisphenol A co-treated with Fulvestrant] results in decreased methylation of ADGRL4 gene (PMID 31601247)
- [bisphenol A co-treated with Fulvestrant] results in decreased methylation of ADGRV1 gene (PMID 31601247)
- [bisphenol A co-treated with Fulvestrant] results in increased methylation of ADH1B gene (PMID 31601247)
- [INS protein co-treated with Dexamethasone co-treated with 1-Methyl-3-isobutylxanthine co-treated with Indomethacin co-treated with bisphenol A] results in increased expression of ADHFE1 mRNA (PMID 28628672)
- bisphenol A promotes the reaction [[Dexamethasone co-treated with 1-Methyl-3-isobutylxanthine co-treated with INS protein] results in increased secretion of ADIPOQ protein] (PMID 31016361)
- [bisphenol A co-treated with Fulvestrant] results in increased methylation of ADK gene (PMID 31601247)
- [INS protein co-treated with Dexamethasone co-treated with 1-Methyl-3-isobutylxanthine co-treated with Indomethacin co-treated with bisphenol A] results in decreased expression of ADORA2B mRNA (PMID 28628672)
- [bisphenol A co-treated with Fulvestrant] results in increased methylation of ADPRH gene (PMID 31601247)
- [INS protein co-treated with Dexamethasone co-treated with 1-Methyl-3-isobutylxanthine co-treated with Indomethacin co-treated with bisphenol A] results in increased expression of ADRA1B mRNA (PMID 28628672)
- [bisphenol A co-treated with Fulvestrant] results in decreased methylation of ADRA1D gene (PMID 31601247)
- [bisphenol A co-treated with Fulvestrant] results in increased methylation of ADRB3 gene (PMID 31601247)
- [bisphenol A co-treated with Fulvestrant] results in decreased methylation of ADTRP gene (PMID 31601247)
- [Phenolsulfonphthalein deficiency co-treated with bisphenol A deficiency] results in increased expression of AFAP1 protein (PMID 31629898)
- [ginger extract results in increased abundance of Oils, Volatile] inhibits the reaction [bisphenol A results in decreased expression of AFAP1L1 protein] (PMID 33376534)
- [bisphenol A co-treated with Fulvestrant] results in increased methylation of AFF1 gene (PMID 31601247)
- [bisphenol A co-treated with Fulvestrant] results in increased methylation of AFF2 gene (PMID 31601247)
- [bisphenol A co-treated with Fulvestrant] results in increased methylation of AFF3 gene (PMID 31601247)
- [INS protein co-treated with Dexamethasone co-treated with 1-Methyl-3-isobutylxanthine co-treated with Indomethacin co-treated with bisphenol A] results in decreased expression of AFF4 mRNA (PMID 28628672)
- [bisphenol A co-treated with Fulvestrant] results in decreased methylation of AFG3L1P gene (PMID 31601247)
- [INS protein co-treated with Dexamethasone co-treated with 1-Methyl-3-isobutylxanthine co-treated with Indomethacin co-treated with bisphenol A] results in decreased expression of AFG3L2 mRNA (PMID 28628672)
- IGF1 protein affects the reaction [bisphenol A results in increased expression of AFP mRNA] (PMID 27271280)
- [bisphenol A co-treated with Fulvestrant] affects the methylation of AFTPH gene (PMID 31601247)
- [bisphenol A co-treated with Fulvestrant] affects the methylation of AGAP1 gene (PMID 31601247)
- [bisphenol A co-treated with Fulvestrant] results in increased methylation of AGAP2 gene (PMID 31601247)
- [INS protein co-treated with Dexamethasone co-treated with 1-Methyl-3-isobutylxanthine co-treated with Indomethacin co-treated with bisphenol A] results in decreased expression of AGAP7P mRNA (PMID 28628672)
- [bisphenol A co-treated with Fulvestrant] affects the methylation of AGBL4 gene (PMID 31601247)
- [INS protein co-treated with Dexamethasone co-treated with 1-Methyl-3-isobutylxanthine co-treated with Indomethacin co-treated with bisphenol A] results in decreased expression of AGO2 mRNA (PMID 28628672)
- [INS protein co-treated with Dexamethasone co-treated with 1-Methyl-3-isobutylxanthine co-treated with Indomethacin co-treated with bisphenol A] results in decreased expression of AGO3 mRNA (PMID 28628672)
- [bisphenol A co-treated with Fulvestrant] results in increased methylation of AGPAT1 gene (PMID 31601247)
- [bisphenol A co-treated with Fulvestrant] results in increased methylation of AGPAT3 gene (PMID 31601247)
- [INS protein co-treated with Dexamethasone co-treated with 1-Methyl-3-isobutylxanthine co-treated with Indomethacin co-treated with bisphenol A] results in decreased expression of AGPAT4-IT1 mRNA (PMID 28628672)
- [bisphenol A co-treated with Fulvestrant] results in increased methylation of AGRN gene (PMID 31601247)
- 4-(6-bromo-1,3-benzodioxol-5-yl)-3a,4,5,9b-3H-cyclopenta(c)quinoline inhibits the reaction [bisphenol A results in increased expression of AGT mRNA] (PMID 30677511)
- Fulvestrant inhibits the reaction [bisphenol A results in increased expression of AGT mRNA] (PMID 30677511)
- [bisphenol A co-treated with Fulvestrant] results in increased methylation of AGTR1 gene (PMID 31601247)
- [INS protein co-treated with Dexamethasone co-treated with 1-Methyl-3-isobutylxanthine co-treated with Indomethacin co-treated with bisphenol A] results in increased expression of AGTR1 mRNA (PMID 28628672)
- [INS protein co-treated with Dexamethasone co-treated with 1-Methyl-3-isobutylxanthine co-treated with Indomethacin co-treated with bisphenol A] results in increased expression of AHCYL1 mRNA (PMID 28628672)
- [INS protein co-treated with Dexamethasone co-treated with 1-Methyl-3-isobutylxanthine co-treated with Indomethacin co-treated with bisphenol A] results in decreased expression of AHNAK mRNA (PMID 28628672)
- [INS protein co-treated with Dexamethasone co-treated with 1-Methyl-3-isobutylxanthine co-treated with Indomethacin co-treated with bisphenol A] results in decreased expression of AHNAK2 mRNA (PMID 28628672)
- bisphenol A promotes the reaction [AHR protein binds to SLC2A4 promoter] (PMID 38200540)
- [bisphenol A promotes the reaction [AHR protein binds to SLC2A4 promoter]] which results in decreased expression of SLC2A4 mRNA (PMID 38200540)
- [bisphenol A co-treated with Fulvestrant] results in increased methylation of AHRR gene (PMID 31601247)
- [bisphenol A co-treated with Fulvestrant] results in increased methylation of AHSA2P gene (PMID 31601247)
- [INS protein co-treated with Dexamethasone co-treated with 1-Methyl-3-isobutylxanthine co-treated with Indomethacin co-treated with bisphenol A] results in increased expression of AIDA mRNA (PMID 28628672)
- [bisphenol A co-treated with Fulvestrant] results in decreased methylation of AIF1L gene (PMID 31601247)
- [[ginger extract results in increased abundance of Oils, Volatile] which co-treated with bisphenol A] affects the expression of AIFM1 protein (PMID 33376534)
- [ginger extract results in increased abundance of Oils, Volatile] inhibits the reaction [bisphenol A results in decreased expression of AIFM2 protein] (PMID 33376534)
- [bisphenol A co-treated with Fulvestrant] results in increased methylation of AIMP2 gene (PMID 31601247)
- [bisphenol A co-treated with Fulvestrant] results in decreased methylation of AIRIM gene (PMID 31601247)
- [bisphenol A co-treated with Fulvestrant] affects the methylation of AJAP1 gene (PMID 31601247)
- [[ginger extract results in increased abundance of Oils, Volatile] which co-treated with bisphenol A] affects the expression of AK2 protein (PMID 33376534)
- [bisphenol A co-treated with Fulvestrant] results in increased methylation of AK4 gene (PMID 31601247)
- [bisphenol A co-treated with Fulvestrant] results in increased methylation of AK5 gene (PMID 31601247)
- [INS protein co-treated with Dexamethasone co-treated with 1-Methyl-3-isobutylxanthine co-treated with Indomethacin co-treated with bisphenol A] results in decreased expression of AKAP12 mRNA (PMID 28628672)
- [bisphenol A co-treated with Fulvestrant] results in decreased methylation of AKAP6 gene (PMID 31601247)
- [bisphenol A co-treated with Fulvestrant] results in decreased methylation of AKAP7 gene (PMID 31601247)
- [bisphenol A co-treated with Fulvestrant] results in decreased methylation of AKNAD1 gene (PMID 31601247)
- [bisphenol A co-treated with Fulvestrant] results in increased methylation of AKR1C6P gene (PMID 31601247)
- [bisphenol A co-treated with Fulvestrant] results in decreased methylation of AKR7A2 gene (PMID 31601247)
- 1-(4-(6-bromobenzo(1,3)dioxol-5-yl)-3a,4,5,9b-tetrahydro-3H-cyclopenta(c)quinolin-8-yl)ethanone promotes the reaction [bisphenol A results in increased phosphorylation of AKT1 protein] (PMID 28882636)
- 2-(4-morpholinyl)-8-phenyl-4H-1-benzopyran-4-one inhibits the reaction [bisphenol A results in increased phosphorylation of AKT1 protein] (PMID 19956873)
- [bisphenol A co-treated with ESR1 protein] results in increased phosphorylation of AKT1 protein (PMID 18767177)
- [bisphenol A co-treated with mono-(2-ethylhexyl)phthalate] results in increased phosphorylation of AKT1 protein (PMID 34910997)
- Curcumin inhibits the reaction [bisphenol A results in increased phosphorylation of AKT1 protein] (PMID 24831732)
- [Estradiol co-treated with bisphenol A] results in decreased expression of AKT1 mRNA (PMID 29783106)
- Fulvestrant inhibits the reaction [[bisphenol A co-treated with ESR1 protein] results in increased phosphorylation of AKT1 protein] (PMID 18767177)
- Fulvestrant inhibits the reaction [bisphenol A results in increased phosphorylation of AKT1 protein] (PMID 19956873)
- Genistein inhibits the reaction [bisphenol A results in increased phosphorylation of AKT1 protein] (PMID 23933164)
- HDAC6 protein affects the reaction [[bisphenol A co-treated with mono-(2-ethylhexyl)phthalate] results in increased phosphorylation of AKT1 protein] (PMID 34910997)
- HDAC6 protein affects the reaction [bisphenol A results in increased phosphorylation of AKT1 protein] (PMID 34910997)
- naringenin inhibits the reaction [bisphenol A results in increased activity of AKT1 protein] (PMID 22692793)
- XBP1 protein affects the reaction [bisphenol A results in increased phosphorylation of AKT1 protein] (PMID 36306618)
- [bisphenol A co-treated with Fulvestrant] results in increased methylation of AKT1S1 gene (PMID 31601247)
- [bisphenol A co-treated with Fulvestrant] results in increased methylation of AKT3 gene (PMID 31601247)
- [INS protein co-treated with Dexamethasone co-treated with 1-Methyl-3-isobutylxanthine co-treated with Indomethacin co-treated with bisphenol A] results in decreased expression of ALAS1 mRNA (PMID 28628672)
- [ALB protein co-treated with bisphenol A] results in increased expression of HMOX1 mRNA (PMID 33841860)
- [ALB protein co-treated with bisphenol A] results in increased expression of IL6 mRNA (PMID 33841860)
- [ALB protein co-treated with bisphenol A] results in increased expression of NFE2L2 mRNA (PMID 33841860)
- bisphenol A binds to and affects the folding of ALB protein (PMID 20510433)
- [bisphenol A co-treated with Fulvestrant] results in increased methylation of ALDH16A1 gene (PMID 31601247)
- [bisphenol A co-treated with Fulvestrant] results in increased methylation of ALDH1A2 gene (PMID 31601247)
- [INS protein co-treated with Dexamethasone co-treated with 1-Methyl-3-isobutylxanthine co-treated with Indomethacin co-treated with bisphenol A] results in increased expression of ALDH1A3 mRNA (PMID 28628672)
- [bisphenol A co-treated with Fulvestrant] results in increased methylation of ALDH3B2 gene (PMID 31601247)
- [INS protein co-treated with Dexamethasone co-treated with 1-Methyl-3-isobutylxanthine co-treated with Indomethacin co-treated with bisphenol A] results in increased expression of ALDH4A1 mRNA (PMID 28628672)
- [INS protein co-treated with Dexamethasone co-treated with 1-Methyl-3-isobutylxanthine co-treated with Indomethacin co-treated with bisphenol A] results in decreased expression of ALDOA mRNA (PMID 28628672)
- [bisphenol A co-treated with Fulvestrant] affects the methylation of ALK gene (PMID 31601247)
- [bisphenol A co-treated with Fulvestrant] results in decreased methylation of ALKAL1 gene (PMID 31601247)
- [bisphenol A co-treated with Fulvestrant] results in increased methylation of ALKBH3 gene (PMID 31601247)
- [bisphenol A co-treated with Fulvestrant] results in decreased methylation of ALKBH4 gene (PMID 31601247)
- [bisphenol A co-treated with Fulvestrant] results in increased methylation of ALKBH5 gene (PMID 31601247)
- [INS protein co-treated with Dexamethasone co-treated with 1-Methyl-3-isobutylxanthine co-treated with Indomethacin co-treated with bisphenol A] results in increased expression of ALOX12B mRNA (PMID 28628672)
- [bisphenol A co-treated with Fulvestrant] results in increased methylation of ALOX15 gene (PMID 31601247)
- [bisphenol A co-treated with Fulvestrant] results in increased methylation of ALPK1 gene (PMID 31601247)
- [INS protein co-treated with Dexamethasone co-treated with 1-Methyl-3-isobutylxanthine co-treated with Indomethacin co-treated with bisphenol A] results in decreased expression of ALPK1 mRNA (PMID 28628672)
- [bisphenol A co-treated with Fulvestrant] affects the methylation of ALPK2 gene (PMID 31601247)
- [bisphenol A binds to ESR1 protein] which results in increased activity of ALPL protein (PMID 12650720)
- [bisphenol A co-treated with Fulvestrant] results in decreased methylation of ALPL gene (PMID 31601247)
- [bisphenol A co-treated with Fulvestrant] results in increased methylation of AMBP gene (PMID 31601247)
- [bisphenol A co-treated with Fulvestrant] results in increased methylation of AMDHD1 gene (PMID 31601247)
- [INS protein co-treated with Dexamethasone co-treated with 1-Methyl-3-isobutylxanthine co-treated with Indomethacin co-treated with bisphenol A] results in increased expression of AMIGO3 mRNA (PMID 28628672)
- [INS protein co-treated with Dexamethasone co-treated with 1-Methyl-3-isobutylxanthine co-treated with Indomethacin co-treated with bisphenol A] results in increased expression of AMOTL2 mRNA (PMID 28628672)
- [INS protein co-treated with Dexamethasone co-treated with 1-Methyl-3-isobutylxanthine co-treated with Indomethacin co-treated with bisphenol A] results in decreased expression of AMPH mRNA (PMID 28628672)
- [bisphenol A co-treated with Fulvestrant] results in increased methylation of AMTN gene (PMID 31601247)
- [INS protein co-treated with Dexamethasone co-treated with 1-Methyl-3-isobutylxanthine co-treated with Indomethacin co-treated with bisphenol A] results in decreased expression of AMY1C mRNA (PMID 28628672)
- [INS protein co-treated with Dexamethasone co-treated with 1-Methyl-3-isobutylxanthine co-treated with Indomethacin co-treated with bisphenol A] results in increased expression of ANAPC10 mRNA (PMID 28628672)
- [bisphenol A co-treated with Fulvestrant] results in increased methylation of ANAPC16 gene (PMID 31601247)
- [bisphenol A co-treated with Fulvestrant] results in increased methylation of ANAPC7 gene (PMID 31601247)
- [bisphenol A co-treated with Fulvestrant] results in decreased methylation of ANG gene (PMID 31601247)
- [INS protein co-treated with Dexamethasone co-treated with 1-Methyl-3-isobutylxanthine co-treated with Indomethacin co-treated with bisphenol A] results in increased expression of ANGPTL1 mRNA (PMID 28628672)
- [bisphenol A co-treated with Fulvestrant] results in decreased methylation of ANGPTL2 gene (PMID 31601247)
- [bisphenol A co-treated with Fulvestrant] results in decreased methylation of ANGPTL4 gene (PMID 31601247)
- [bisphenol A co-treated with Fulvestrant] results in increased methylation of ANK2 gene (PMID 31601247)
- [bisphenol A co-treated with Fulvestrant] results in increased methylation of ANKFY1 gene (PMID 31601247)
- [INS protein co-treated with Dexamethasone co-treated with 1-Methyl-3-isobutylxanthine co-treated with Indomethacin co-treated with bisphenol A] results in decreased expression of ANKFY1 mRNA (PMID 28628672)
- [bisphenol A co-treated with Fulvestrant] results in increased methylation of ANKMY1 gene (PMID 31601247)
- [bisphenol A co-treated with Fulvestrant] results in increased methylation of ANKRD10 gene (PMID 31601247)
- [bisphenol A co-treated with Fulvestrant] results in increased methylation of ANKRD11 gene (PMID 31601247)
- [INS protein co-treated with Dexamethasone co-treated with 1-Methyl-3-isobutylxanthine co-treated with Indomethacin co-treated with bisphenol A] results in decreased expression of ANKRD11 mRNA (PMID 28628672)
- [bisphenol A co-treated with Fulvestrant] results in increased methylation of ANKRD12 gene (PMID 31601247)
- [INS protein co-treated with Dexamethasone co-treated with 1-Methyl-3-isobutylxanthine co-treated with Indomethacin co-treated with bisphenol A] results in decreased expression of ANKRD12 mRNA (PMID 28628672)
- [bisphenol A co-treated with Fulvestrant] results in increased methylation of ANKRD13A gene (PMID 31601247)
- [INS protein co-treated with Dexamethasone co-treated with 1-Methyl-3-isobutylxanthine co-treated with Indomethacin co-treated with bisphenol A] results in increased expression of ANKRD13A mRNA (PMID 28628672)
- [bisphenol A co-treated with Fulvestrant] results in decreased methylation of ANKRD13B gene (PMID 31601247)
- [Phenolsulfonphthalein deficiency co-treated with bisphenol A deficiency] results in increased expression of ANKRD17 protein (PMID 31629898)
- [bisphenol A co-treated with Fulvestrant] results in increased methylation of ANKRD28 gene (PMID 31601247)
- [[ginger extract results in increased abundance of Oils, Volatile] which co-treated with bisphenol A] affects the expression of ANKRD28 protein (PMID 33376534)
- [[ginger extract results in increased abundance of Oils, Volatile] which co-treated with bisphenol A] affects the expression of ANKRD31 protein (PMID 33376534)
- [INS protein co-treated with Dexamethasone co-treated with 1-Methyl-3-isobutylxanthine co-treated with Indomethacin co-treated with bisphenol A] results in increased expression of ANKRD36BP1 mRNA (PMID 28628672)
- [INS protein co-treated with Dexamethasone co-treated with 1-Methyl-3-isobutylxanthine co-treated with Indomethacin co-treated with bisphenol A] results in decreased expression of ANKRD36BP2 mRNA (PMID 28628672)
- [INS protein co-treated with Dexamethasone co-treated with 1-Methyl-3-isobutylxanthine co-treated with Indomethacin co-treated with bisphenol A] results in decreased expression of ANKRD36C mRNA (PMID 28628672)
- [bisphenol A co-treated with Fulvestrant] results in increased methylation of ANKRD45 gene (PMID 31601247)
- [INS protein co-treated with Dexamethasone co-treated with 1-Methyl-3-isobutylxanthine co-treated with Indomethacin co-treated with bisphenol A] results in increased expression of ANKRD49 mRNA (PMID 28628672)
- [bisphenol A co-treated with Fulvestrant] results in increased methylation of ANKRD55 gene (PMID 31601247)
- Fulvestrant inhibits the reaction [bisphenol A results in increased expression of ANO1 mRNA] (PMID 34831106)
- [bisphenol A co-treated with Fulvestrant] results in decreased methylation of ANO2 gene (PMID 31601247)
- [bisphenol A co-treated with Fulvestrant] results in increased methylation of ANO4 gene (PMID 31601247)
- [INS protein co-treated with Dexamethasone co-treated with 1-Methyl-3-isobutylxanthine co-treated with Indomethacin co-treated with bisphenol A] results in decreased expression of ANP32A-IT1 mRNA (PMID 28628672)
- [INS protein co-treated with Dexamethasone co-treated with 1-Methyl-3-isobutylxanthine co-treated with Indomethacin co-treated with bisphenol A] results in decreased expression of ANP32BP1 mRNA (PMID 28628672)
- [bisphenol A co-treated with Fulvestrant] results in increased methylation of ANP32CP gene (PMID 31601247)
- [bisphenol A co-treated with Fulvestrant] results in increased methylation of ANTXR1 gene (PMID 31601247)
- [INS protein co-treated with Dexamethasone co-treated with 1-Methyl-3-isobutylxanthine co-treated with Indomethacin co-treated with bisphenol A] results in increased expression of ANTXR2 mRNA (PMID 28628672)
- [INS protein co-treated with Dexamethasone co-treated with 1-Methyl-3-isobutylxanthine co-treated with Indomethacin co-treated with bisphenol A] results in decreased expression of ANXA10 mRNA (PMID 28628672)
- [Phenolsulfonphthalein deficiency co-treated with bisphenol A deficiency] results in increased expression of ANXA11 protein (PMID 31629898)
- [INS protein co-treated with Dexamethasone co-treated with 1-Methyl-3-isobutylxanthine co-treated with Indomethacin co-treated with bisphenol A] results in decreased expression of ANXA2P3 mRNA (PMID 28628672)
- [INS protein co-treated with Dexamethasone co-treated with 1-Methyl-3-isobutylxanthine co-treated with Indomethacin co-treated with bisphenol A] results in increased expression of ANXA3 mRNA (PMID 28628672)
- [Phenolsulfonphthalein deficiency co-treated with bisphenol A deficiency] results in increased expression of ANXA3 protein (PMID 31629898)
- [INS protein co-treated with Dexamethasone co-treated with 1-Methyl-3-isobutylxanthine co-treated with Indomethacin co-treated with bisphenol A] results in increased expression of ANXA6 mRNA (PMID 28628672)
- [bisphenol A co-treated with Fulvestrant] results in increased methylation of AOC4P gene (PMID 31601247)
- [bisphenol A co-treated with Fulvestrant] results in increased methylation of AOPEP gene (PMID 31601247)
- [bisphenol A co-treated with Fulvestrant] results in increased methylation of AOX1 gene (PMID 31601247)
- [INS protein co-treated with Dexamethasone co-treated with 1-Methyl-3-isobutylxanthine co-treated with Indomethacin co-treated with bisphenol A] results in increased expression of AP1S2 mRNA (PMID 28628672)
- [bisphenol A co-treated with Fulvestrant] results in increased methylation of AP2M1 gene (PMID 31601247)
- [INS protein co-treated with Dexamethasone co-treated with 1-Methyl-3-isobutylxanthine co-treated with Indomethacin co-treated with bisphenol A] results in decreased expression of AP3B2 mRNA (PMID 28628672)
- [bisphenol A co-treated with Fulvestrant] results in increased methylation of AP3M2 gene (PMID 31601247)
- Calcitriol inhibits the reaction [bisphenol A results in increased expression of APAF1 mRNA] (PMID 38421590)
- Calcitriol inhibits the reaction [bisphenol A results in increased expression of APAF1 protein] (PMID 38421590)
- [naringenin co-treated with bisphenol A] results in increased expression of APAF1 mRNA (PMID 36235125)
- [naringenin metabolite co-treated with bisphenol A] results in increased expression of APAF1 mRNA (PMID 36235125)
- [bisphenol A co-treated with Fulvestrant] affects the methylation of APBB1 gene (PMID 31601247)
- [bisphenol A co-treated with Fulvestrant] results in increased methylation of APBB1IP gene (PMID 31601247)
- [bisphenol A co-treated with Fulvestrant] affects the methylation of APBB2 gene (PMID 31601247)
- [INS protein co-treated with Dexamethasone co-treated with 1-Methyl-3-isobutylxanthine co-treated with Indomethacin co-treated with bisphenol A] results in increased expression of APCDD1 mRNA (PMID 28628672)
- [bisphenol A co-treated with Fulvestrant] results in increased methylation of APCS gene (PMID 31601247)
- Melatonin promotes the reaction [bisphenol A results in increased expression of APEX1 mRNA] (PMID 36633214)
- 2-chloro-5-nitrobenzanilide inhibits the reaction [bisphenol A results in increased expression of APLN mRNA] (PMID 28111160)
- bisphenol A results in increased expression of and results in increased secretion of APLN protein (PMID 28111160)
- PPARG protein affects the reaction [bisphenol A results in increased secretion of APLN protein] (PMID 28111160)
- 3-(4-methylphenylsulfonyl)-2-propenenitrile inhibits the reaction [bisphenol A results in decreased expression of APOA1 mRNA] (PMID 31842455)
- bisphenol A promotes the reaction [RELA protein binds to APOA1 promoter] (PMID 31842455)
- [IKBKB protein co-treated with bisphenol A] results in decreased expression of APOA1 mRNA (PMID 31842455)
- [MAP3K1 protein co-treated with bisphenol A] results in decreased expression of APOA1 mRNA (PMID 31842455)
- NFKBIB protein affects the reaction [bisphenol A results in decreased expression of APOA1 mRNA] (PMID 31842455)
- Tosylphenylalanyl Chloromethyl Ketone inhibits the reaction [bisphenol A results in decreased expression of APOA1 mRNA] (PMID 31842455)
- U 0126 inhibits the reaction [bisphenol A results in decreased expression of APOA1 mRNA] (PMID 31842455)
- [INS protein co-treated with Dexamethasone co-treated with 1-Methyl-3-isobutylxanthine co-treated with Indomethacin co-treated with bisphenol A] results in increased expression of APOBEC3G mRNA (PMID 28628672)
- [ginger extract results in increased abundance of Oils, Volatile] inhibits the reaction [bisphenol A results in increased expression of APOD protein] (PMID 33376534)
- [bisphenol A co-treated with Fulvestrant] results in increased methylation of APOL3 gene (PMID 31601247)
- [INS protein co-treated with Dexamethasone co-treated with 1-Methyl-3-isobutylxanthine co-treated with Indomethacin co-treated with bisphenol A] results in increased expression of APOL3 mRNA (PMID 28628672)
- [INS protein co-treated with Dexamethasone co-treated with 1-Methyl-3-isobutylxanthine co-treated with Indomethacin co-treated with bisphenol A] results in increased expression of APOL4 mRNA (PMID 28628672)
- [INS protein co-treated with Dexamethasone co-treated with 1-Methyl-3-isobutylxanthine co-treated with Indomethacin co-treated with bisphenol A] results in increased expression of APOL6 mRNA (PMID 28628672)
- [bisphenol A co-treated with Fulvestrant] results in increased methylation of APOM gene (PMID 31601247)
- [ginger extract results in increased abundance of Oils, Volatile] inhibits the reaction [bisphenol A results in increased expression of APOM protein] (PMID 33376534)
- [INS protein co-treated with Dexamethasone co-treated with 1-Methyl-3-isobutylxanthine co-treated with Indomethacin co-treated with bisphenol A] results in decreased expression of APOO mRNA (PMID 28628672)
- [bisphenol A co-treated with Fulvestrant] results in decreased methylation of APP gene (PMID 31601247)
- [bisphenol A co-treated with Fulvestrant] results in decreased methylation of APPL1 gene (PMID 31601247)
- [INS protein co-treated with Dexamethasone co-treated with 1-Methyl-3-isobutylxanthine co-treated with Indomethacin co-treated with bisphenol A] results in decreased expression of APPL1 mRNA (PMID 28628672)
- AR protein mutant form affects the reaction [bisphenol A results in decreased expression of ESR2 mRNA] (PMID 18007998)
- bicalutamide inhibits the reaction [bisphenol A promotes the reaction [EGFR protein binds to AR protein]] (PMID 29383186)
- bisphenol A affects the reaction [Dihydrotestosterone binds to AR protein mutant form] (PMID 15665279)
- bisphenol A analog inhibits the reaction [Dihydrotestosterone results in increased activity of AR protein] (PMID 30582956)
- bisphenol A binds to and affects the activity of AR protein (PMID 23714657)
- [bisphenol A binds to and affects the folding of AR protein] affects the reaction [AR protein modified form binds to CNOT1 protein modified form] (PMID 28751236)
- [bisphenol A binds to and affects the folding of AR protein] affects the reaction [AR protein modified form binds to ITGB3BP protein modified form] (PMID 28751236)
- [bisphenol A binds to and affects the folding of AR protein] affects the reaction [AR protein modified form binds to NCOA1 protein modified form] (PMID 28751236)
- [bisphenol A binds to and affects the folding of AR protein] affects the reaction [AR protein modified form binds to NCOA3 protein modified form] (PMID 28751236)
- [bisphenol A binds to and affects the folding of AR protein] affects the reaction [AR protein modified form binds to NCOA4 protein modified form] (PMID 28751236)
- [bisphenol A binds to and affects the folding of AR protein] affects the reaction [AR protein modified form binds to NCOR1 protein modified form] (PMID 28751236)
- [bisphenol A binds to and affects the folding of AR protein] affects the reaction [AR protein modified form binds to NRIP1 protein modified form] (PMID 28751236)
- [bisphenol A binds to and affects the folding of AR protein] affects the reaction [AR protein modified form binds to PRAME protein modified form] (PMID 28751236)
- [bisphenol A binds to and affects the folding of AR protein] affects the reaction [AR protein modified form binds to TRRAP protein modified form] (PMID 28751236)
- [bisphenol A binds to and affects the folding of AR protein] inhibits the reaction [AR protein modified form binds to BRD8 protein modified form] (PMID 28751236)
- [bisphenol A binds to and affects the folding of AR protein] inhibits the reaction [AR protein modified form binds to CCND1 protein modified form] (PMID 28751236)
- [bisphenol A binds to and affects the folding of AR protein] inhibits the reaction [AR protein modified form binds to CREBBP protein modified form] (PMID 28751236)
- [bisphenol A binds to and affects the folding of AR protein] inhibits the reaction [AR protein modified form binds to GSN protein modified form] (PMID 28751236)
- [bisphenol A binds to and affects the folding of AR protein] inhibits the reaction [AR protein modified form binds to HELZ2 protein modified form] (PMID 28751236)
